2-dichlorobenzene
Homo sapiens, Comparative Toxicogenomics Database, MeSH C004726

2-dichlorobenzene affects the localization of protein:
- GSTP1 (PMID 18409811)

2-dichlorobenzene results in decreased activity of protein:
- GSTP1 (PMID 18409811)

Interactions in context:
- CYP1A1 protein results in increased oxidation of 2-dichlorobenzene (PMID 7747284)
- CYP1A2 protein results in increased oxidation of 2-dichlorobenzene (PMID 7747284)
- CYP2E1 protein results in increased metabolism of 2-dichlorobenzene (PMID 7747284)
- CYP2E1 protein results in increased oxidation of 2-dichlorobenzene (PMID 7747284, 9817075)
